Reaction: 6 malonyl-CoA + (2S)-2-methylbutanoyl-CoA + 12 NADPH = 6 CO2 + Fatty acid (Anteiso-C17:0) + 12 NADP(+) + 7 CoA + 5 H2O
Not balanced or not checked.
Compounds:
- malonyl-CoA (MNXM1106093; chebi:57384), C24H33N7O19P3S, charge -5, SMILES CC(C)(COP(=O)([O-])OP(=O)([O-])OC[C@H]1O[C@@H](N2C=NC3=C2N=CN=C3N)[C@H](O)[C@@H]1OP(=O)([O-])[O-])[C@@H](O)C(=O)NCCC(=O)NCCSC(=O)CC(=O)[O-]
- (2S)-2-methylbutanoyl-CoA (MNXM1364163; chebi:88166), C26H40N7O17P3S, charge -4, SMILES CC[C@H](C)C(=O)SCCNC(=O)CCNC(=O)[C@H](O)C(C)(C)COP(=O)([O-])OP(=O)([O-])OC[C@H]1O[C@@H](N2C=NC3=C2N=CN=C3N)[C@H](O)[C@@H]1OP(=O)([O-])[O-]
- NADPH (MNXM738702; chebi:57783), C21H26N7O17P3, charge -4, SMILES NC(=O)C1=CN([C@@H]2O[C@H](COP(=O)([O-])OP(=O)([O-])OC[C@H]3O[C@@H](N4C=NC5=C4N=CN=C5N)[C@H](OP(=O)([O-])[O-])[C@@H]3O)[C@@H](O)[C@H]2O)C=CC1
- CO2 (MNXM13; chebi:16526), CO2, charge 0, SMILES O=C=O
- Fatty acid (Anteiso-C17:0) (MNXM163381; biggM:fa12)
- NADP(+) (MNXM5; chebi:58349), C21H25N7O17P3, charge -3, SMILES NC(=O)C1=CC=C[N+]([C@@H]2O[C@H](COP(=O)([O-])OP(=O)([O-])OC[C@H]3O[C@@H](N4C=NC5=C4N=CN=C5N)[C@H](OP(=O)([O-])[O-])[C@@H]3O)[C@@H](O)[C@H]2O)=C1
- CoA (MNXM727276; chebi:57287), C21H32N7O16P3S, charge -4, SMILES CC(C)(COP(=O)([O-])OP(=O)([O-])OC[C@H]1O[C@@H](N2C=NC3=C2N=CN=C3N)[C@H](O)[C@@H]1OP(=O)([O-])[O-])[C@@H](O)C(=O)NCCC(=O)NCCS
- H2O (WATER; mnx:WATER), H2O, charge 0, SMILES [H]O[H]

The same reaction in each source database:
- BiGG: 6 CO2 CO2 + 7 Coenzyme A + 5 H2O H2O + 12 Nicotinamide adenine dinucleotide phosphate + Fatty acid (Anteiso-C17:0) = 17 H+ + 6 Malonyl CoA C24H33N7O19P3S + 12 Nicotinamide adenine dinucleotide phosphate - reduced + 2-Methylbutanoyl-CoA

Names: B-ketoacyl synthetase (Anteiso-C17:0); beta-ketoacyl-[acyl-carrier-protein] synthase I
EC numbers: 2.3.1.41 (beta-ketoacyl-[acyl-carrier-protein] synthase I)
Source identifiers: BiGG KAS12
MetaNetX MNXR100910
